a globoside NOR1 (d18:1(4E)) + UDP-N-acetyl-alpha-D-galactosamine = a globoside NORint (d18:1(4E)) + UDP + H(+)
Rhea reaction RHEA:45344

Left side:
- a globoside NOR1 (d18:1(4E)) [α-D-galactosyl-(1→4)-N-acetyl-β-D-galactosaminyl-(1→3)-α-D-galactosyl-(1→4)-β-D-galactosyl-(1→4)-β-D-glucosyl-(1↔1')-N-acylsphingosine]: CHEBI:140615; formula C51H89N2O28R, charge 0; SMILES *C(=O)N[C@@H](CO[C@@H]1O[C@H](CO)[C@@H](O[C@@H]2O[C@H](CO)[C@H](O[C@H]3O[C@H](CO)[C@H](O)[C@H](O[C@@H]4O[C@H](CO)[C@H](O[C@H]5O[C@H](CO)[C@H](O)[C@H](O)[C@H]5O)[C@H](O)[C@H]4NC(C)=O)[C@H]3O)[C@H](O)[C@H]2O)[C@H](O)[C@H]1O)[C@H](O)/C=C/CCCCCCCCCCCCC
- UDP-N-acetyl-alpha-D-galactosamine [UDP-N-acetyl-α-D-galactosamine(2−)]: CHEBI:67138; formula C17H25N3O17P2, charge -2; SMILES CC(=O)N[C@H]1[C@@H](OP(=O)([O-])OP(=O)([O-])OC[C@H]2O[C@@H](n3ccc(=O)[nH]c3=O)[C@H](O)[C@@H]2O)O[C@H](CO)[C@H](O)[C@@H]1O
Right side:
- a globoside NORint (d18:1(4E)) [N-acetyl-β-D-galactosaminyl-(1→3)-α-D-galactosyl-(1→4)-N-acetyl-β-D-galactosaminyl-(1→3)-α-D-galactosyl-(1→4)-β-D-galactosyl-(1→4)-β-D-glucosyl-(1↔1')-N-acylsphingosine]: CHEBI:140617; formula C59H102N3O33R, charge 0; SMILES *C(=O)N[C@@H](CO[C@@H]1O[C@H](CO)[C@@H](O[C@@H]2O[C@H](CO)[C@H](O[C@H]3O[C@H](CO)[C@H](O)[C@H](O[C@@H]4O[C@H](CO)[C@H](O[C@H]5O[C@H](CO)[C@H](O)[C@H](O[C@@H]6O[C@H](CO)[C@H](O)[C@H](O)[C@H]6NC(C)=O)[C@H]5O)[C@H](O)[C@H]4NC(C)=O)[C@H]3O)[C@H](O)[C@H]2O)[C@H](O)[C@H]1O)[C@H](O)/C=C/CCCCCCCCCCCCC
- UDP [UDP(3−)]: CHEBI:58223; formula C9H11N2O12P2, charge -3; SMILES O=c1ccn([C@@H]2O[C@H](COP(=O)([O-])OP(=O)([O-])[O-])[C@@H](O)[C@H]2O)c(=O)[nH]1
- H(+) [hydron]: CHEBI:15378; formula H, charge 1; SMILES [H+]
Reaction SMILES (left to right): *C(=O)N[C@@H](CO[C@@H]1O[C@H](CO)[C@@H](O[C@@H]2O[C@H](CO)[C@H](O[C@H]3O[C@H](CO)[C@H](O)[C@H](O[C@@H]4O[C@H](CO)[C@H](O[C@H]5O[C@H](CO)[C@H](O)[C@H](O)[C@H]5O)[C@H](O)[C@H]4NC(C)=O)[C@H]3O)[C@H](O)[C@H]2O)[C@H](O)[C@H]1O)[C@H](O)/C=C/CCCCCCCCCCCCC.CC(=O)N[C@H]1[C@@H](OP(=O)([O-])OP(=O)([O-])OC[C@H]2O[C@@H](N3C=CC(=O)NC3=O)[C@H](O)[C@@H]2O)O[C@H](CO)[C@H](O)[C@@H]1O>>*C(=O)N[C@@H](CO[C@@H]1O[C@H](CO)[C@@H](O[C@@H]2O[C@H](CO)[C@H](O[C@H]3O[C@H](CO)[C@H](O)[C@H](O[C@@H]4O[C@H](CO)[C@H](O[C@H]5O[C@H](CO)[C@H](O)[C@H](O[C@@H]6O[C@H](CO)[C@H](O)[C@H](O)[C@H]6NC(C)=O)[C@H]5O)[C@H](O)[C@H]4NC(C)=O)[C@H]3O)[C@H](O)[C@H]2O)[C@H](O)[C@H]1O)[C@H](O)/C=C/CCCCCCCCCCCCC.O=C1C=CN([C@@H]2O[C@H](COP(=O)([O-])OP(=O)([O-])[O-])[C@@H](O)[C@H]2O)C(=O)N1.[H+]
Status: approved, chemically balanced.
Specific form of: a globoside NOR1 + UDP-N-acetyl-alpha-D-galactosamine = a globoside NORint + UDP + H(+) (RHEA:55596)

Literature: PMID:22965229
